Type: synthetic organic

Targets:
Estrogen receptor-α [ESR1] (antagonist; pIC50 6.5; human; PMID 16307879)
Estrogen-related receptor-γ [ESRRG] (agonist, inverse agonist, selective; pIC50 7.1; human; PMID 16307879)

Ligand: GSK5182